MNXR170306: endo-alpha-N-acetylgalactosaminidase

Reaction: L-threonyl-[protein] (MNXM1090235) + beta-D-galactosyl-(1->3)-N-acetyl-D-galactosamine (MNXM5638) = a 3-O-[beta-D-galactosyl-(1->3)-N-acetyl-alpha-D-galactosaminyl]-L-threonyl-[protein] (MNXM1090780) + H2O (WATER)
Not balanced or not checked.
Compounds:
- L-threonyl-[protein] (MNXM1090235; rheaG:11060)
- beta-D-galactosyl-(1->3)-N-acetyl-D-galactosamine (MNXM5638; chebi:546807), C14H25NO11, charge 0, SMILES CC(=O)N[C@H]1C(O)O[C@H](CO)[C@H](O)[C@@H]1O[C@@H]1O[C@H](CO)[C@H](O)[C@H](O)[C@H]1O
- a 3-O-[beta-D-galactosyl-(1->3)-N-acetyl-alpha-D-galactosaminyl]-L-threonyl-[protein] (MNXM1090780; rheaG:13923)
- H2O (WATER; mnx:WATER), H2O, charge 0, SMILES [H]O[H]
EC numbers: 3.2.1.97 (endo-alpha-N-acetylgalactosaminidase)

The same reaction in each source database:
- Rhea 54540: a 3-O-[beta-D-galactosyl-(1->3)-N-acetyl-alpha-D-galactosaminyl]-L-threonyl-[protein] + H2O = beta-D-galactosyl-(1->3)-N-acetyl-D-galactosamine + L-threonyl-[protein]
